a fatty acyl-[acyl-carrier protein] (cpd48735) in ModelSEED biochemistry

formula C15H25N3O9PR3S, charge 0; SMILES *[NH2+][C@@H](COP(=O)([O-])OCC(C)(C)[C@@H](O)C(=O)NCCC(=O)NCCSC(*)=O)C(*)=O

MetaCyc Fatty-acyl-ACPs

Consumed in:
- an alpha-Kdo-(2->4)-alpha-Kdo-(2->6)-[lipid IVA] + a fatty acyl-[acyl-carrier protein] <=> ACP + an alpha-Kdo-(2->4)-alpha-Kdo-(2->6)-(acyl)-[lipid IVA] (rxn57726)
- H2O + a fatty acyl-[acyl-carrier protein] <=> H+ + ACP + Fatty-Acids (rxn57900)
- an alpha-Kdo-(2->4)-alpha-Kdo-(2->6)-(acyl)-[lipid IVA] + a fatty acyl-[acyl-carrier protein] <=> ACP + an alpha-Kdo-(2->4)-alpha-Kdo-(2->6)-(acyl)2-[lipid IVA] (rxn58004)